Organism: Ovis aries (Sheep)

Sub-pathway: malonyl-CoA from acetyl-CoA
Step 1 of 1: Acetyl-CoA carboxylase 1, gene ACACA, UniProt Q28559, EC 6.4.1.2
  hydrogencarbonate + acetyl-CoA + ATP => malonyl-CoA + ADP + phosphate + H(+) [RHEA:11308]
  Cofactors: Mg(2+), Mn(2+), biotin
  Regulation: Inhibited by phosphorylation (By similarity). Citrate promotes oligomerization of the protein into filaments that correspond to the most active form of the carboxylase (By similarity).
  Location: Cytoplasm, cytosol
  Function: Cytosolic enzyme that catalyzes the carboxylation of acetyl-CoA to malonyl-CoA, the first and rate-limiting step of de novo fatty acid biosynthesis. This is a 2 steps reaction starting with the ATP-dependent carboxylation of the biotin carried by the biotin carboxyl carrier (BCC) domain followed by the transfer of the carboxyl group from carboxylated biotin to acetyl-CoA.
  Evidence for the pathway: by similarity

Pathway: malonyl-CoA biosynthesis (lipid metabolism) in Ovis aries (Sheep).
